A compound

Properties
* Formula: C16H12O4
* Exact mass: 268.0736
* Mol weight: 268.2641

Classification
* Lipids > PK  Polyketides > PK12 Flavonoids > PK1211 Flavones and Flavonols

The compound described above: 6-Hydroxy-2'-methoxyflavone
KEGG compound C15203
Also called: 6-Hydroxy-2-(2-methoxyphenyl)-4H-1-benzopyran-4-one

Cross-references
* PubChem: 17396200
* ChEBI: 79718
* NIKKAJI: J2.790.769E
